The Channel-forming δ-Endotoxin Insecticidal Crystal Protein (ICP) Family (TC 1.C.2)
============================================================

Transporter Classification Database family. Class 1: Channels/Pores; subclass 1.C: Pore-Forming Toxins (Proteins and Peptides). 23 transport systems.

1.C.2.1.1  ICP Cry1Aa. Cry1A (Receptors in Lepidoptera are cadherin-like proteins (Fabrick et al., 2009) but can also be ABC-type efflux pumps (Chen et al. 2018). The pore-forming mechanism has been studied by Groulx et al. (2010). This toxin causes necrosis in Drosophila species (Obata et al. 2015).
Example: Cry1Aa of Bacillus thuringiensis (P0A367) [Bacteria, Firmicute]
Substrates: molecule
Protein: cry1Aa (P0A367) - Pesticidal crystal protein Cry1Aa - Bacillus thuringiensis subsp. aizawai - Secreted
Pfam: PF03944, PF00555, PF03945

1.C.2.1.2  Pesticide crystal protein Cry4Ba (δ-endotoxin) (1136aas). Cadherin AgCad1 is the receptor for Cry4Ba (Hua et al., 2008). Asn183 in TMS5 is essential for oligomerizatioin of the protein in the midgut membrane of the insect, and therefore for pore formation and toxicity (Likitvivatanavong et al. 2006). The complete structure of a functional form of the Bacillus thuringiensis Cry4Ba delta-endotoxinhas been solved with nsight into the toxin-induced transmembrane pore architecture (Thamwiriyasati et al. 2022). The 2.0 Å crystal structure revealed a wedge-shaped arrangement of three domains: a well-defined N-terminal domain of eight alpha-helices responsible for pore formation, a three-beta-sheet prism displaying two functional motifs and a C-terminal beta-sandwich domain. Two conserved side-chains-Asn(166) and Tyr(170) in the α4-α5 loop were found to interact directly with phospholipid head groups, leading to pore opening and stability (Thamwiriyasati et al. 2022).
Example: Cry4Ba of Bacillus thuringiensis (P05519) [Bacteria]
Substrates: molecule
Protein: cry4Ba (P05519) - Pesticidal crystal protein Cry4B protoxin - Bacillus thuringiensis subsp. israelensis - Mitochondrion inner membrane / Multi-pass membrane protein
Structures: 1W99, 2J35, 4MOA
PMIDs: 2831510, 2833395, 2901387, 2890080
Pfam: PF03944, PF00555, PF03945

1.C.2.1.3  Pesticidal pre-pore-forming crystal protein, Cry1Ab; insecticidal endotoxin (1155 aas). (90% identical to Cry1Aa; (1.C.2.1.1) Kills Manduca sexta. There are several receptors (Arenas et al., 2010). Also called bt2, Cry1-2, Cry1A(b) and CryIC1. Mutations affecting pre-pore oligomerization and toxin pore formation have been described (Jiménez-Juárez et al. 2007).
Example: Cry1Ab of Bacillus thuringiensis (P0A370) [Bacteria]
Substrates: molecule
Protein: cry1Ab (P0A370) - Pesticidal crystal protein Cry1Ab - Bacillus thuringiensis subsp. kurstaki
PMIDs: 3557124, 3011746
Pfam: PF03944, PF00555, PF03945

1.C.2.1.4  Cry1Ac (85% identical to Cry1Aa (TC#1.C.2.1.1). May use MRP-4-like ABC transporter as a receptor in Bombyx mori (Atsumi et al., 2012). An miR-310 mediated response to Cry1Ac protoxin in Plutella xylostella (L.) has been documented (Yang et al. 2022). The insecticidal crystalline (Cry) and vegetative insecticidal (Vip) proteins derived from Bacillus thuringiensis (Bt) are used globally to manage insect pests, including the cotton bollworm, Helicoverpa armigera, one of the world's most damaging agricultural pests. Cry proteins bind to the ATP-binding cassette transporter C2 (ABCC2) receptor on the membrane surface of larval midgut cells, resulting in Cry toxin pores, and ultimately leading to cell swelling and/or lysis. Insect aquaporin (AQP) proteins within the membranes of larval midgut cells allow the rapid influx of water into enterocytes following the osmotic imbalance triggered by the formation of Cry toxin pores (Cai et al. 2024).
Example: Cry1Ac of Bacillus thuringiensis (D3XF72) [Bacteria]
Substrates: molecule
Protein: D3XF72 - Cry1Ac - Bacillus thuringiensis
PMIDs: 20084474
Pfam: PF03944, PF00555, PF03945

1.C.2.1.5  Pesticidal crystal protein of 1144 aas, Cry8.
Example: Cry8 of Bacillus thurengiensis [Firmicutes]
Substrates: molecule
Protein: Q8KZL7 - Cry8 protein - Bacillus thuringiensis subsp. galleriae

1.C.2.1.6  The Cry8Ea1 toxin of 1164 aas. The 2.2-Å crystal structure has been reported (Guo et al. 2009). Cry8Ea1 is specifically toxic to the underground larvae of Holotrichia parallela (Jia et al. 2014).
Example: Cry8Ea1 of Bacillus thuringiensis [Firmicutes]
Substrates: molecule
Protein: B3LEP7 - Cry protein - Bacillus thuringiensis
Structures: 3EB7

1.C.2.1.7  Pesticidal crystal protein (ICP) Cry3Aa (Andreev et al., 2009).
Example: Cry3Aa of Bacillus thuringiensis (P0A380) [Bacteria]
Substrates: molecule
Protein: cry3Aa (P0A380) - Pesticidal crystal protein Cry3Aa - Bacillus thuringiensis subsp. morrisoni - Secreted
PMIDs: 3146015
Pfam: PF03944, PF00555, PF03945

1.C.2.1.8  Parasporin 1, PS1 or Cry41Aa of 825 aas (Akiba and Okumura 2016). Also called Cancer cell-killing Cry protein, parasporin-3.
Example: PS1 of Bacillus thuringiensis
Substrates: molecule
Protein: Q6BE09 - Cancer cell-killing Cry protein parasporin-3 - Bacillus thuringiensis

1.C.2.1.9  Uncharacterized protein of 502 aas and 3 TMSs, one at the N-terminus, and two further on.
Example: UP of Fusarium xylarioides
Protein: KAG5762217.1 - hypothetical protein H9Q72_009698 - Fusarium xylarioides - 2 TMS

1.C.2.1.10  Uncharacterized protein of 617 aas and possibly 3 TMSs, one N-terminal, and two more later on.
Example: UP of Moniliophthora roreri
Protein: KTB31832.1 - hypothetical protein WG66_15544 - Moniliophthora roreri

1.C.2.1.11  RICIN domain-containing protein, putative toxin, of 576 aas and possibly up to 3 central TMSs.
Example: Putative toxin protein of Pseudolysobacter antarcticus
Protein: WP_165371440.1 - RICIN domain-containing protein - Pseudolysobacter antarcticus

1.C.2.1.12  
Protein: BAM25048.1

1.C.2.1.13  PirB toxin of 438 aas and possibly two central TMSs. It kills whiteleg shrimp, Penaeus vannamei by causing acute hepatopancreatic necrosis disease (AHPND). It is bourn by a conjugative plasmid (designated as pVA1-type) carrying the pirABvp toxin genes. (Dong et al. 2019).
Example: PirB of Vibrio parahaemolyticus
Protein: AWG87247.2 - PirB (plasmid) - Vibrio parahaemolyticus

1.C.2.1.14  Uncharacterized protein of 700 aas and possibly 2 or 3 TMSs near the N-terminus.
Example: UP of Streptomyces hainanensis
Protein: WP_132821133.1 - hypothetical protein - Streptomyces hainanensis - 1 TMS

1.C.2.1.15  Uncharacterized protein of 639 aas and 2 or 3 possible TMSs.
Example: UP of Dokdonella sp. (bioanode metagenome)
Protein: KAB2896819.1 - hypothetical protein F9K31_12840 - Dokdonella sp. - 1 TMS

1.C.2.2.1  Insecticidal crystal protein, Cry11Aa of 643 aas. Cry and Cyt toxins are both oligomeric pore-formers that act synergistically with each other via direct protein-protein interactions (López-Diaz et al. 2013). Target tissue cellular responses to the toxin have been determined (Canton et al. 2015).
Example: Cry11Aa of Bacillus thuringiensis [Firmicutes]
Substrates: molecule
Protein: cry11Aa (P21256) - Pesticidal crystal protein Cry11Aa - Bacillus thuringiensis subsp. israelensis

1.C.2.2.2  Insect pore-forming toxin Cry2Ab (CryB2, CryIIA(b)) of 633 aas. Exposure of helices α4 and α5 is important for the mode of action of Cry2Ab (Xu et al. 2018). It's receptor in the insect membrane is ABCC1 (TC# 3.A.1.208.45) (Chen et al. 2018).
Example: CryAb of Bacillus thuringiensis
Protein: cry2Ab (P21254) - Pesticidal crystal protein Cry2Ab - Bacillus thuringiensis subsp. kurstaki

1.C.2.2.3  Bacillus thuringiensis subsp. medellin produces the Cry11Bb protein of 94 kDa (750 aas), which is toxic for mosquito larvae due to permeabilization of the plasma membrane of midgut epithelial cells (Lemeshko et al. 2005). A membrane channel-forming peptide, BTM-P1, has been derived from this protein (Lemeshko et al. 2005).
Example: Cry11Bb of Bacillus thuringiensis
Protein: cry11Bb (Q9ZIU5) - Pesticidal crystal protein Cry11Bb - Bacillus thuringiensis subsp. medellin

1.C.2.3.1  Pesticidal crystal protein (ICP) Cry13Aa
Example: Cry13Aa of Bacillus thuringiensis (Q45755) [Bacteria]
Substrates: molecule
Protein: cry13Aa (Q45755) - Pesticidal crystal protein Cry13Aa - Bacillus thuringiensis - Secreted
Pfam: PF03944, PF00555, PF03945

1.C.2.3.2  Delta-endotoxin, Cry5B, of 1245 aas is lethal to nematodes. Active Cry5B can be expressed intracellularly in and released extracellularly from Lactococcus lactis via a holin, showing potential for future use as an anthelminthic that could be delivered orally in a food-grade microbe. (Durmaz et al. 2015).
Example: Cry5B of Bacillus thuringiensis
Substrates: molecule
Protein: R4I3J1 - Cry5B-like delta endotoxin - Bacillus thuringiensis

1.C.2.3.3  Pesticidal crystal protein, Cry5Ac, of 1220 aas. It promotes colloidosmotic lysis by binding to the midgut epithelial cells of hymenopteran species. This and other hymenopteran toxins are the sources of red bull ant venoms that cause pain in mammals (Robinson et al. 2018).
Example: Cry5Ac of Bacillus thuringiensis
Substrates: molecule
Protein: cry5Ac (P56955) - Pesticidal crystal protein Cry5Ac - Bacillus thuringiensis

1.C.2.4.2  
Substrates: molecule

1.C.2.5.1  
Substrates: ion